NR2E3 (Homo sapiens): relations recorded in Comparative Toxicogenomics Database
Gene-to-gene relations here were derived automatically, often by joining two papers through a shared chemical. They need not mean that one gene acts on the other.

NR2E3 has its state changed by CXCL8 [PMID 26149760, 28238931]; HSPA1A [PMID 26149760, 31730894].
NR2E3 is affected by Glutathione ethyl ester [PMID 26149760]; N-acetyl-L-cysteine [PMID 26149760]; benzo[a]pyrene [PMID 26149760, 27901495]; benzo[e]pyrene [PMID 30157460]; bisphenol A [PMID 31601247]; butanal [PMID 26079696]; copper(II) sulfate [PMID 19549813]; fonofos [PMID 22847954]; methapyrilene [PMID 30157460]; parathion [PMID 22847954]; terbufos [PMID 22847954]; valproic acid [PMID 29154799].
NR2E3 is in a complex with ESR1.